Automatic matches of the figure's words to Homo sapiens gene names (unchecked): HGF, STAT3, HRAS, TP53, TNF, HIF1A, TGFBR2, THBD, TLR2, A2M, ANXA3

Caption: Ingenuity pathway analysis revealed hepatocyte growth factor (HGF) as an upstream regulator. Various downstream targets found among over-expressed genes in medium follicular cells associated with developmental competence (M+) compared to medium-sized follicles associated with poor or blocked embryonic development (M−) are also shown. Gene symbol colour (red to pink) indicates degrees of expression. Full arrow line indicates ‘acts on’ and arrow dotted line: ‘acts on indirectly’. TLR2: toll-like receptor 2; ANXA3: annexin-3; A2M: alpha 2 macroglobulin; PDE8B: phosphodiesterase 8B; HIF1A: hypoxia induced factor 1A; TNF: tumour necrosis factor; STAT3: signal transducer and activator of transcription 3; HRAS: v-Ha-ras Harvey rat sarcoma viral oncogene homologue; TP53: tumour protein P53; TGF beta: transforming growth factor beta.
Paper: Transcriptional characteristics of different sized follicles in relation to embryo transferability: potential role of hepatocyte growth factor signalling. A.L. Nivet, et al. Mol Hum Reprod. 2016 Jul;22(7):475-484. PMC4941807, Figure 4
Pathway figure: Ingenuity pathway analysis revealed hepatocyte growth factor (HGF) as an upstream regulator
